monoacylsucrose biosynthesis (Solanum)

Organisms with evidence: Solanum lycopersicum, Solanum pennellii
Source: PlantCyc 17.0

Identifier: PWY18C3-8
Pathway class: Acylsugar biosynthesis
Part of: superpathway of acylsucrose biosynthesis (cultivated tomato)
Linked pathways: 4-(3-methylbutanoyl)sucrose -> diacylsucrose biosynthesis (Solanum); sucrose -> sucrose biosynthesis II -> sucrose biosynthesis I (from photosynthesis)
Expected taxonomic range: Solanaceae
References: PMID 11607435, 2652002, 21068365, 21518882, 3138948, 16664099, 20113441, 23054567, 24772058, 25862303, 26715757, 16616872

Summary:
Acylsugars such as acylglucose [PMID 11607435] and acylsucrose metabolites (this pathway and summarized in superpathway of acylsucrose biosynthesis (cultivated tomato)) are produced in glandular trichomes of and confined to plants of the Solanaceae family [PMID 2652002]. Acylsugars have been demonstrated to act as broad-spectrum insecticides, interact with phytohormones to fend off aphids and whiteflies [PMID 21068365], and interfere with feeding behaviors of the peach aphid and larvae from major pests (beet armyworm, corn earworm) of cultivated tomatoes. Remarkably, acylsugars are also often first food for pest larvae which then emit distinctive volatiles allowing predators of those larvae to locate their prey [PMID 21518882]. In addition, acylsugars have commercial value as unobjectionable additives to food, cosmetics and pharmaceutical products. Specific glandular trichomes found in the nightshade family have been the focus of research for some time because of their ability to produce and excrete specialized metabolites involved in defense and signaling pathways [PMID 3138948, 16664099]. The wide occurrence and diversity of acylsucrose and acylglucose compounds is typifying for the genus Solanum [PMID 20113441] and has promoted the elucidation of underlying pathways and genes by generating ingression lines with species possessing acylsugars of unique acylation patterns [PMID 24772058]. The broad variability of acylated sucrose is particularly obvious in wild species of Solanum (see acylsucrose biosynthesis (Solanum pennellii) and acylsucrose biosynthesis (Solanum habrochaites)) and appears to be associated with geographical locations [PMID 23054567]. The high variability of acyl groups on either the pyranose or furanose moiety of the sucrose scaffold appears to result from the biosyntheses of branched-chain amino acid pathways that give rise to the respective acyl-donors [PMID 2318213, 12687369, 18931142, 25986128]. The catalyzing enzymes for the versatile decoration of acylsucrose metabolites found in the Solaneceae family are BAHD acyltransferases [PMID 16616872] which have undergone structural changes resulting in genetic variations which accept and process various acyl groups of varying length as suitable substrates at specific ring positions [PMID 25862303] (see triacylsucrose biosynthesis (Solanum)). The formation of monoacylated sucrose metabolites (this pathway) is the first step in the biosynthetic path towards tri- and tetraacyl sucroses (see tetraacylsucrose biosynthesis (Solanum)) usually found in cultivated tomatoes [PMID 24772058]. A functional genomics approach was used to identify genes encoding for potential acyltransferases of the BAHD family in Solanum lycopersicum and Solanum pennellii. Metabolic profiling of RNAi silenced Solanum lycopersicum plants indicated the gene ASAT1 (Solyc12g006330) as the acyltransferase involved in the first acylation step because no acylsucrose intermediates usually decorated with up to four acyl-groups have been detected in those RNAi silenced plants [PMID 26715757]. The use of transformed (RNAi) Solanum lycopersicum plants and biochemical assays confirmed that ASAT1 encoded for an acyltransferase that catalyzed the first acylation of sucrose with a variety of acyl-CoA's. It was shown that ASAT1 of Solanum lycopersicum and its ortholog in Solanum pennellii was able to monoacylate sucrose at the 4-position of the pyranose ring with isobutanoyl-CoA to form sucrose-4-isobutanoate, with isovaleryl-CoA forming sucrose-4-isovalerate, with 2-methylbutanoyl-CoA generating sucrose-4-(2-methyl)butanoate, using decanoyl-CoA to form sucrose-4-decanoate and finally utilizing lauroyl-CoA to form sucrose mono-4-lauroate. The latter, i.e. lauroyl-CoA was also found to inhibit the acylation reaction with increasing substrate concentration [PMID 26715757].

Reaction steps:
1. sucrose + lauroyl-CoA => 4-dodecanoylsucrose + coenzyme A (EC 2.3.1; RXN18C3-28)
   enzyme: sucrose 4-O-lauroyltransferase [Solanum lycopersicum], encoded by ASAT1; evidence: PMID 16616872, 26715757. Note: A functional genomics approach was used to identify genes encoding for potential acyltransferases of the BAHD family able to decorate the backbone of sucrose and forming the specialized acylsucrose metabolites abundantly found in trichomes of members of the Solanaceae family. Metabolic profiling of RNAi silenced Solanum lycopersicum plants indicated the gene ASAT1 (Solyc12g006330) as the acyltransferase involved in the first acylation step because no acylsucrose intermediates usually decorated with up to four acyl-groups have been detected in those RNAi silenced plants. In addition, ASAT1 was recombinant expressed in E. coli, purified to homogeneity and investigated in biochemical assays to determine catalytic properties and substrate specificities. The biochemical tests also showed the instability of the formed monoacylated compounds which spontaneously hydrolyzed into sucrose and the corresponding acyl group when no further decoration of the sucrose backbone by subsequent acyltransferases occurred. Moreover, RNA sequence analysis and the use of GFP (green fluorescent protein) - β-glucuronidase (GFP-GUS) reporter genes showed a high accumulation and expression of ASAT1 in the Solanum lycopersicum I/IV trichomes, the location where the biosynthesis of acylsucrose metabolites takes place. The use of transformed (RNAi) Solanum lycopersicum plants and biochemical assays confirmed that ASAT1 encoded for an acyltransferase that catalyzed the first acylation of sucrose with a variety of acyl-CoA's. It was shown that ASAT1 was able to monoacylate sucrose on the 4-position of the pyranose ring with isobutanoyl-CoA to form sucrose-4-isobutanoate, with isovaleryl-CoA forming sucrose-4-isovalerate, with 2-methylbutanoyl-CoA generating sucrose-4-(2-methyl)butanoate, using decanoyl-CoA to form sucrose-4-decanoate and finally utilizing lauroyl-CoA to form sucrose mono-4-lauroate. The latter, i.e. lauroyl-CoA was also found to inhibit the acylation reaction with increasing substrate concentration.
   enzyme: sucrose 4-O-lauroyltransferase [Solanum pennellii], encoded by ASAT1; evidence: PMID 16616872, 26715757. Note: A functional genomics approach was used to identify genes encoding for potential acyltransferases of the BAHD family able to decorate the backbone of sucrose and forming the specialized acylsucrose metabolites abundantly found in trichomes of members of the Solanaceae family. The Solanum pennellii Sp-ASAT1 gene is orthologous to the Solanum lycopersicum Sl-ASAT1 gene. It has a 97.0% amino acid identity with Sl-ASAT1 and been shown to encode for an enzyme that catalyzes the acylation of the 4-position on the pyranose ring of sucrose with a variety of acyl-CoA's, i.e. with isovaleryl-CoA forming sucrose-4-isovalerate, and isobutanoyl-CoA to form sucrose-4-isobutanoate, with 2-methylbutanoyl-CoA generating sucrose-4-(2-methyl)butanoate, using decanoyl-CoA to form sucrose-4-decanoate and finally utilizing lauroyl-CoA to form sucrose mono-4-lauroate.
2. sucrose + decanoyl-CoA => 4-decanoylsucrose + coenzyme A (EC 2.3.1; RXN18C3-27)
   enzyme: sucrose 4-O-decanoyltransferase [Solanum lycopersicum], encoded by ASAT1; evidence: PMID 16616872, 26715757. Note: A functional genomics approach was used to identify genes encoding for potential acyltransferases of the BAHD family able to decorate the backbone of sucrose and forming the specialized acylsucrose metabolites abundantly found in trichomes of members of the Solanaceae family. Metabolic profiling of RNAi silenced Solanum lycopersicum plants indicated the gene ASAT1 (Solyc12g006330) as the acyltransferase involved in the first acylation step because no acylsucrose intermediates usually decorated with up to four acyl-groups have been detected in those RNAi silenced plants. In addition, ASAT1 was recombinant expressed in E. coli, purified to homogeneity and investigated in biochemical assays to determine catalytic properties and substrate specificities. The biochemical tests also showed the instability of the formed monoacylated compounds which spontaneously hydrolyzed into sucrose and the corresponding acyl group when no further decoration of the sucrose backbone by subsequent acyltransferases occurred. Moreover, RNA sequence analysis and the use of GFP (green fluorescent protein) - β-glucuronidase (GFP-GUS) reporter genes showed a high accumulation and expression of ASAT1 in the Solanum lycopersicum I/IV trichomes, the location where the biosynthesis of acylsucrose metabolites takes place. The use of transformed (RNAi) Solanum lycopersicum plants and biochemical assays confirmed that ASAT1 encoded for an acyltransferase that catalyzed the first acylation of sucrose with a variety of acyl-CoA's. It was shown that ASAT1 was able to monoacylate sucrose on the 4-position of the pyranose ring with isobutanoyl-CoA to form sucrose-4-isobutanoate, with isovaleryl-CoA forming sucrose-4-isovalerate, with 2-methylbutanoyl-CoA generating sucrose-4-(2-methyl)butanoate, using decanoyl-CoA to form sucrose-4-decanoate and finally utilizing lauroyl-CoA to form sucrose mono-4-lauroate. The latter, i.e. lauroyl-CoA was also found to inhibit the acylation reaction with increasing substrate concentration.
   enzyme: sucrose 4-O-decanoyltransferase [Solanum pennellii], encoded by ASAT1; evidence: PMID 16616872, 26715757. Note: A functional genomics approach was used to identify genes encoding for potential acyltransferases of the BAHD family able to decorate the backbone of sucrose and forming the specialized acylsucrose metabolites abundantly found in trichomes of members of the Solanaceae family. The Solanum pennellii Sp-ASAT1 gene is orthologous to the Solanum lycopersicum Sl-ASAT1 gene. It has a 97.0% amino acid identity with Sl-ASAT1 and been shown to encode for an enzyme that catalyzes the acylation of the 4-position on the pyranose ring of sucrose with a variety of acyl-CoA's, i.e. with isovaleryl-CoA forming sucrose-4-isovalerate, and isobutanoyl-CoA to form sucrose-4-isobutanoate, with 2-methylbutanoyl-CoA generating sucrose-4-(2-methyl)butanoate, using decanoyl-CoA to form sucrose-4-decanoate and finally utilizing lauroyl-CoA to form sucrose mono-4-lauroate.
3. sucrose + 2-methylbutanoyl-CoA => 4-(2-methylbutanoyl)sucrose + coenzyme A (EC 2.3.1; RXN18C3-26)
   enzyme: sucrose 4-O-2-methyl-butyryltransferase [Solanum lycopersicum], encoded by ASAT1; evidence: PMID 16616872, 26715757. Note: A functional genomics approach was used to identify genes encoding for potential acyltransferases of the BAHD family able to decorate the backbone of sucrose and forming the specialized acylsucrose metabolites abundantly found in trichomes of members of the Solanaceae family. Metabolic profiling of RNAi silenced Solanum lycopersicum plants indicated the gene ASAT1 (Solyc12g006330) as the acyltransferase involved in the first acylation step because no acylsucrose intermediates usually decorated with up to four acyl-groups have been detected in those RNAi silenced plants. In addition, ASAT1 was recombinant expressed in E. coli, purified to homogeneity and investigated in biochemical assays to determine catalytic properties and substrate specificities. The biochemical tests also showed the instability of the formed monoacylated compounds which spontaneously hydrolyzed into sucrose and the corresponding acyl group when no further decoration of the sucrose backbone by subsequent acyltransferases occurred. Moreover, RNA sequence analysis and the use of GFP (green fluorescent protein) - β-glucuronidase (GFP-GUS) reporter genes showed a high accumulation and expression of ASAT1 in the Solanum lycopersicum I/IV trichomes, the location where the biosynthesis of acylsucrose metabolites takes place. The use of transformed (RNAi) Solanum lycopersicum plants and biochemical assays confirmed that ASAT1 encoded for an acyltransferase that catalyzed the first acylation of sucrose with a variety of acyl-CoA's. It was shown that ASAT1 was able to monoacylate sucrose on the 4-position of the pyranose ring with isobutanoyl-CoA to form sucrose-4-isobutanoate, with isovaleryl-CoA forming sucrose-4-isovalerate, with 2-methylbutanoyl-CoA generating sucrose-4-(2-methyl)butanoate, using decanoyl-CoA to form sucrose-4-decanoate and finally utilizing lauroyl-CoA to form sucrose mono-4-lauroate. The latter, i.e. lauroyl-CoA was also found to inhibit the acylation reaction with increasing substrate concentration.
   enzyme: sucrose 4-O-2-methyl-butyryltransferase [Solanum pennellii], encoded by ASAT1; evidence: PMID 16616872, 26715757. Note: A functional genomics approach was used to identify genes encoding for potential acyltransferases of the BAHD family able to decorate the backbone of sucrose and forming the specialized acylsucrose metabolites abundantly found in trichomes of members of the Solanaceae family. The Solanum pennellii Sp-ASAT1 gene is orthologous to the Solanum lycopersicum Sl-ASAT1 gene. It has a 97.0% amino acid identity with Sl-ASAT1 and been shown to encode for an enzyme that catalyzes the acylation of the 4-position on the pyranose ring of sucrose with a variety of acyl-CoA's, i.e. with isovaleryl-CoA forming sucrose-4-isovalerate, and isobutanoyl-CoA to form sucrose-4-isobutanoate, with 2-methylbutanoyl-CoA generating sucrose-4-(2-methyl)butanoate, using decanoyl-CoA to form sucrose-4-decanoate and finally utilizing lauroyl-CoA to form sucrose mono-4-lauroate.
4. sucrose + 3-methylbutanoyl-CoA => 4-(3-methylbutanoyl)sucrose + coenzyme A (EC 2.3.1; RXN18C3-25)
   enzyme: sucrose 4-O-isovaleryltransferase [Solanum lycopersicum], encoded by ASAT1; evidence: PMID 16616872, 26715757. Note: A functional genomics approach was used to identify genes encoding for potential acyltransferases of the BAHD family able to decorate the backbone of sucrose and forming the specialized acylsucrose metabolites abundantly found in trichomes of members of the Solanaceae family. Metabolic profiling of RNAi silenced Solanum lycopersicum plants indicated the gene ASAT1 (Solyc12g006330) as the acyltransferase involved in the first acylation step because no acylsucrose intermediates usually decorated with up to four acyl-groups have been detected in those RNAi silenced plants. In addition, ASAT1 was recombinant expressed in E. coli, purified to homogeneity and investigated in biochemical assays to determine catalytic properties and substrate specificities. The biochemical tests also showed the instability of the formed monoacylated compounds which spontaneously hydrolyzed into sucrose and the corresponding acyl group when no further decoration of the sucrose backbone by subsequent acyltransferases occurred. Moreover, RNA sequence analysis and the use of GFP (green fluorescent protein) - β-glucuronidase (GFP-GUS) reporter genes showed a high accumulation and expression of ASAT1 in the Solanum lycopersicum I/IV trichomes, the location where the biosynthesis of acylsucrose metabolites takes place. The use of transformed (RNAi) Solanum lycopersicum plants and biochemical assays confirmed that ASAT1 encoded for an acyltransferase that catalyzed the first acylation of sucrose with a variety of acyl-CoA's. It was shown that ASAT1 was able to monoacylate sucrose on the 4-position of the pyranose ring with isobutanoyl-CoA to form sucrose-4-isobutanoate, with isovaleryl-CoA forming sucrose-4-isovalerate, with 2-methylbutanoyl-CoA generating sucrose-4-(2-methyl)butanoate, using decanoyl-CoA to form sucrose-4-decanoate and finally utilizing lauroyl-CoA to form sucrose mono-4-lauroate. The latter, i.e. lauroyl-CoA was also found to inhibit the acylation reaction with increasing substrate concentration.
   enzyme: sucrose 4-O-isovaleryltransferase [Solanum pennellii], encoded by ASAT1; evidence: PMID 16616872, 26715757. Note: A functional genomics approach was used to identify genes encoding for potential acyltransferases of the BAHD family able to decorate the backbone of sucrose and forming the specialized acylsucrose metabolites abundantly found in trichomes of members of the Solanaceae family. The Solanum pennellii Sp-ASAT1 gene is orthologous to the Solanum lycopersicum Sl-ASAT1 gene. It has a 97.0% amino acid identity with Sl-ASAT1 and been shown to encode for an enzyme that catalyzes the acylation of the 4-position on the pyranose ring of sucrose with a variety of acyl-CoA's, i.e. with isovaleryl-CoA forming sucrose-4-isovalerate, and isobutanoyl-CoA to form sucrose-4-isobutanoate, with 2-methylbutanoyl-CoA generating sucrose-4-(2-methyl)butanoate, using decanoyl-CoA to form sucrose-4-decanoate and finally utilizing lauroyl-CoA to form sucrose mono-4-lauroate.
5. sucrose + isobutanoyl-CoA => 4-(isobutanoyl)sucrose + coenzyme A (EC 2.3.1; RXN18C3-24)
   enzyme: sucrose 4-O-isobutyryltransferase [Solanum lycopersicum], encoded by ASAT1; inhibited by lauroyl-CoA; evidence: PMID 16616872, 26715757. Note: A functional genomics approach was used to identify genes encoding for potential acyltransferases of the BAHD family able to decorate the backbone of sucrose and forming the specialized acylsucrose metabolites abundantly found in trichomes of members of the Solanaceae family. Metabolic profiling of RNAi silenced Solanum lycopersicum plants indicated the gene ASAT1 (Solyc12g006330) as the acyltransferase involved in the first acylation step because no acylsucrose intermediates usually decorated with up to four acyl-groups have been detected in those RNAi silenced plants. In addition, ASAT1 was recombinant expressed in E. coli, purified to homogeneity and investigated in biochemical assays to determine catalytic properties and substrate specificities. The biochemical tests also showed the instability of the formed monoacylated compounds which spontaneously hydrolyzed into sucrose and the corresponding acyl group when no further decoration of the sucrose backbone by subsequent acyltransferases occurred. Moreover, RNA sequence analysis and the use of GFP (green fluorescent protein) - β-glucuronidase (GFP-GUS) reporter genes showed a high accumulation and expression of ASAT1 in the Solanum lycopersicum I/IV trichomes, the location where the biosynthesis of acylsucrose metabolites takes place. The use of transformed (RNAi) Solanum lycopersicum plants and biochemical assays confirmed that ASAT1 encoded for an acyltransferase that catalyzed the first acylation of sucrose with a variety of acyl-CoA's. It was shown that ASAT1 was able to monoacylate sucrose on the 4-position of the pyranose ring with isobutanoyl-CoA to form sucrose-4-isobutanoate, with isovaleryl-CoA forming sucrose-4-isovalerate, with 2-methylbutanoyl-CoA generating sucrose-4-(2-methyl)butanoate, using decanoyl-CoA to form sucrose-4-decanoate and finally utilizing lauroyl-CoA to form sucrose mono-4-lauroate. The latter, i.e. lauroyl-CoA was also found to inhibit the acylation reaction with increasing substrate concentration.
   enzyme: sucrose 4-O-isobutyryltransferase [Solanum pennellii], encoded by ASAT1; evidence: PMID 16616872, 26715757. Note: A functional genomics approach was used to identify genes encoding for potential acyltransferases of the BAHD family able to decorate the backbone of sucrose and forming the specialized acylsucrose metabolites abundantly found in trichomes of members of the Solanaceae family. The Solanum pennellii Sp-ASAT1 gene is orthologous to the Solanum lycopersicum Sl-ASAT1 gene. It has a 97.0% amino acid identity with Sl-ASAT1 and been shown to encode for an enzyme that catalyzes the acylation of the 4-position on the pyranose ring of sucrose with a variety of acyl-CoA's, i.e. with isovaleryl-CoA forming sucrose-4-isovalerate, and isobutanoyl-CoA to form sucrose-4-isobutanoate, with 2-methylbutanoyl-CoA generating sucrose-4-(2-methyl)butanoate, using decanoyl-CoA to form sucrose-4-decanoate and finally utilizing lauroyl-CoA to form sucrose mono-4-lauroate.

Genes (1): ASAT1
